A biochemical reaction

[Equation]
trans,trans-Farnesyl diphosphate <=> (+)-Sativene + Diphosphate

[Compounds]
Diphosphate (C00013, H4P2O7)
trans,trans-Farnesyl diphosphate (C00448, C15H28O7P2)
(+)-Sativene (C20275, C15H24)

[Substrate-product pairs]
trans,trans-Farnesyl diphosphate / (+)-Sativene (RC02993)

Name of this reaction: (2E,6E)-farnesyl-diphosphate diphosphate-lyase (cyclizing, (+)-sativene-forming)
KEGG reaction R10008

[Enzymes]
(+)-sativene synthase (EC 4.2.3.129)

[Cross-references]
RHEA: 33122
